Pathway figure: Schematic representation of defense activation by Trichoderma harzianum T34 in wheat seedlings
Paper: Early Root Transcriptomic Changes in Wheat Seedlings Colonized by Trichoderma harzianum Under Different Inorganic Nitrogen Supplies. M. Belén Rubio, et al. Front Microbiol. 2019;10:2444. PMC6842963, F4

Caption: Schematic representation of defense activation by Trichoderma harzianum T34 in wheat seedlings. (A) Scheme of the major branch pathway of flavonoid biosynthesis, seven genes differently expressed in wheat seedling roots resulting from the GeneChip Wheat Genome Array analysis under different growth conditions with Trichoderma harzianum T34 and 0 (T1N0, green), 0.1 (T1N0.1, red), 0.5 (T1N0.5, blue) or 1 (T1N1, black) mM calcium nitrate belong to this pathway. Enzyme names are abbreviated as follows: Chalcone synthase (CHS), Naringenin 7-O-methyltransferase (NOMT) and Phenylalanine ammonia-lyase (PAL). (B) Signaling networks involving major genes related to plant-Trichoderma interaction that show upregulation (↑) or downregulation (↓) in the current study.
